MNXR96337: Biotin uptake (antiport)

Reaction: PMF (MNXM01) [side 1] + biotin (MNXM304) [side 2] = PMF (MNXM01) [side 2] + biotin (MNXM304) [side 1]
Mass and charge balanced. Transport between compartments.
Compounds:
- PMF (MNXM01; mnx:PMF), H, charge 1, SMILES [H+]
- biotin (MNXM304; chebi:57586), C10H15N2O3S, charge -1, SMILES O=C([O-])CCCC[C@@H]1SC[C@@H]2NC(=O)N[C@@H]21

The same reaction in each source database:
- BiGG BTNt4i (Biotin uptake (antiport)): Biotin [cytosol] + H+ [extracellular] = H+ [cytosol] + Biotin [extracellular]
- VMH BTNt4i: h [cytosol] + Biotin [extracellular] => h [extracellular] + Biotin [cytosol]
